deoxymupirocin C (cpd34309) in ModelSEED biochemistry

formula C26H39O8, charge -1, mass 479.589; SMILES C/C(=C\C(=O)OCCCCCCCCC(=O)[O-])C[C@@H]1OCC(C/C=C/[C@@H](C)[C@H](C)O)=C(O)C1=O; InChIKey KZGMULHHALAKTE-XRBWLTAYSA-M

MetaCyc CPD-21465

Formed in:
- NADP + deoxymupirocin F <=> NADPH + H+ + deoxymupirocin C (rxn41431)
- 9-{[(2E)-4-[(2S,4R,5R)-4,5-dihydroxy-5-[(2E,4R,5S)-5-hydroxy-4-methylhex-2-en-1-yl]-3-oxooxan-2-yl]-3-methylbut-2-enoyl]oxy}nonanoate => H2O + deoxymupirocin C (rxn48012)